RHEA:65316: chrodrimanin H + 2-oxoglutarate + O2 = chrodrimanin E + succinate + CO2 + H2O

Left side:
- chrodrimanin H: CHEBI:156416; formula C25H32O6, charge 0; SMILES C[C@@H]1Cc2c3c(cc(O)c2C(=O)O1)O[C@@]1(C)[C@@H](O)C[C@H]2C(C)(C)C(=O)CC[C@]2(C)[C@@H]1C3
- 2-oxoglutarate [2-oxoglutarate(2−)]: CHEBI:16810; formula C5H4O5, charge -2; SMILES O=C([O-])CCC(=O)C(=O)[O-]
- O2 [dioxygen]: CHEBI:15379; formula O2, charge 0; SMILES O=O
Right side:
- chrodrimanin E: CHEBI:156417; formula C25H30O6, charge 0; SMILES C[C@@H]1Cc2c3c(cc(O)c2C(=O)O1)O[C@@]1(C)[C@@H](O)C[C@H]2C(C)(C)C(=O)C=C[C@]2(C)[C@@H]1C3
- succinate [succinate(2−)]: CHEBI:30031; formula C4H4O4, charge -2; SMILES O=C([O-])CCC(=O)[O-]
- CO2 [carbon dioxide]: CHEBI:16526; formula CO2, charge 0; SMILES O=C=O
- H2O [water]: CHEBI:15377; formula H2O, charge 0; SMILES O
Reaction SMILES (left to right): [H][C@@]12CC3=C4C[C@@H](C)OC(=O)C4=C(O)C=C3O[C@@]1(C)[C@@H](O)C[C@@]1([H])C(C)(C)C(=O)CC[C@]21C.O=C([O-])CCC(=O)C(=O)[O-].O=O>>[H][C@@]12CC3=C4C[C@@H](C)OC(=O)C4=C(O)C=C3O[C@@]1(C)[C@@H](O)C[C@@]1([H])C(C)(C)C(=O)C=C[C@]21C.O=C([O-])CCC(=O)[O-].O=C=O.[H]O[H]
Status: approved, chemically balanced.

Enzymes curated in Swiss-Prot (1 proteins, 1 organisms):
- Talaromyces verruculosus (Penicillium verruculosum): cdmA, Dioxygenase cdmA (A0A3G9H185; physiological direction left-to-right; experimental; PMID:30417647)

Literature: PMID:30417647
